Ligand: GalR3ant
Type: synthetic organic

Targets:
1. GAL1 receptor [GALR1] (antagonist; pKi 5.0; human; PMID 15944007)
2. GAL2 receptor [Galr2] (antagonist; pKi 5.0; rat; PMID 15944002)
3. GAL3 receptor [Galr3] (antagonist; pKi 7.7-7.8; rat; PMID 15944002)